Sleep regulation
Organism: Homo sapiens. WikiPathways WP3591.
Classified as: regulatory pathway

This is currently not a pathway but a list of sleep related genes and proteins. The source for this information is the gene ontology. The genes and proteins were filtered for "sleep" annotation (taxon = homo sapiens). According to supplementary information they were clustered in major (neurotransmitters, hormons, appetite regulation and immune system) and minor groups.


Also drawn, without a connecting line: BTBD9; CRH; GHRL; GHRH; CHRNB2; HCRTR1; OXT; OXTR; DRD1; HCRTR2; UTS2; NPS; DRD2; UTS2R; NPY2R; DRD3; GRIN2A; HTR2A; CST3; STAR; MRGPRX2; MTNR1B; NLGN1; ADA; NPAS2; IL6; IL18; PER3; PTGDR; SLC29A1; PTGDS; DLAT; TH; ADORA1; FOS; CACNA1I; ADORA2A; AHCY

Genes and proteins (38): OXT, AHCY, DRD3, GHRL, CST3, IL18, NPAS2, TH, ADA, HCRTR1, CHRNB2, PTGDS, HTR2A, CACNA1I, DRD2, ADORA2A, NPY2R, UTS2R, STAR, HCRTR2, OXTR, NPS, ADORA1, MRGPRX2, DLAT, UTS2, MTNR1B, BTBD9, CRH, SLC29A1, NLGN1, IL6, DRD1, GRIN2A, GHRH, PER3, FOS, PTGDR

Diagram labels: hormone / hormone receptor / function; food/appetite regulation; neurotransmitter / receptor neuronal function; cholesterol transfer for steroid hormon production; kidney function; circadian rythm; immune system; glycolysis/gluconeogenesis; cell proliferation; ion channel